Organism: Homo sapiens
Source: DIANA-TarBase

Experimentally supported targets (115):
MAP3K20, PRRC1, NBN, STOM, PBX3, PPP1R27, ZBTB38, URB2, ARID3A, TRA2B, TMEM214, UBE2A, PHTF2, RPA2, APAF1, PARP16, NUP54, CEP70, F13A1, KLF13, GFPT1, BCLAF3, PCGF5, PPM1K, RESF1,
SYNCRIP, CTNNB1, PUM2, CYP27C1, TRIM59, FBXO21, UBE4A, LRP6, DUSP7, OSTM1, PPP1R18, EAF1, BRWD1, POLK, PCNX4, NETO2, BACH1, DDIT4, MEF2A, MX1, LSM8, FOXO1, SERBP1, SPATS2, FAM217B,
PIK3R1, IFT38, ARPP19, ENPP4, SOS1, CCDC47, LNPEP, MTNAP1, PTEN, ADNP2, RDX, STK17B, LIG4, SLC12A2, TULP4, CELF2, SLC15A4, CGAS, ATM, ZNF431, LY75, ARL6IP1, ANP32A, DCP1A, FYTTD1,
KLHL36, ZMAT3, DIP2B, CASP2, MYLIP, TMED4, DBNDD1, HIVEP2, FOXN2, TBCEL, CTSC, SYNRG, KIAA0040, BMP2K, MIDEAS, ACSL4, SPOPL, BCLAF1, MMD, ADAM17, OAS2, RORA, ABHD2, SLC4A7, GNA13,
DVL3, ITGAV, HYCC1, USP4, ZMYM5, SIRT1, ITGAE, RALGAPB, FAM135A, TLCD4, E2F7, IRF1, NIN, SDE2, FAM78A

microRNA: hsa-miR-548d-5p
